Candidate Homo sapiens genes, from OCR of the figure and alias matching: TLR4, TMED2, EGFR

Caption: The potential mechanisms of TMED2-mediated inflammation regulation in LUAD. TMED2 may regulate inflammation via the TLR4/NF-κB signaling pathway, decreasing the levels of inflammatory factors in tumor cell and then increasing their pathological mitosis
Paper: Transmembrane p24 trafficking protein 2 regulates inflammation through the TLR4/NF-κB signaling pathway in lung adenocarcinoma. Longhua Feng, et al. World J Surg Oncol. 2022;20:32. PMC8826716, F10
Pathway figure: Transmembrane p24 trafficking protein 2 regulates inflammation through the TLR4/NFKB signaling pathway in lung adenocarcinoma
